Rotenone (part 2 of 8)
Rattus norvegicus, Comparative Toxicogenomics Database, MeSH D012402

- GAPDH mutant form promotes the reaction [Rotenone results in increased expression of ATG5 protein] (PMID 25725130)
- [Particulate Matter co-treated with Rotenone] results in decreased expression of ATG5 protein (PMID 33823232)
- Sirolimus inhibits the reaction [[Particulate Matter co-treated with Rotenone] results in decreased expression of ATG5 protein] (PMID 33823232)
- Catechin inhibits the reaction [Rotenone results in decreased activity of ATP1A1 protein] (PMID 35337893)
- Quercetin inhibits the reaction [Rotenone results in decreased activity of ATP1A1 protein] (PMID 35337893)
- 2-(4-morpholinyl)-8-phenyl-4H-1-benzopyran-4-one inhibits the reaction [ginsenoside Rg1 inhibits the reaction [Rotenone results in increased phosphorylation of BAD protein]] (PMID 17123556)
- ginsenoside Rg1 inhibits the reaction [Rotenone results in increased phosphorylation of BAD protein] (PMID 17123556)
- Mifepristone inhibits the reaction [ginsenoside Rg1 inhibits the reaction [Rotenone results in increased phosphorylation of BAD protein]] (PMID 17123556)
- SH-6 compound inhibits the reaction [ginsenoside Rg1 inhibits the reaction [Rotenone results in increased phosphorylation of BAD protein]] (PMID 17123556)
- [3-bromo-2-oxopropionic acid co-treated with Rotenone] results in increased expression of BAX protein (PMID 31585160)
- Antiparkinson Agents inhibits the reaction [Rotenone results in decreased expression of BAX mRNA] (PMID 21807080)
- baicalin inhibits the reaction [Rotenone affects the expression of BAX protein] (PMID 25423838)
- Bibenzyls inhibits the reaction [Rotenone results in increased expression of BAX protein] (PMID 27180985)
- Chloroquine inhibits the reaction [Venlafaxine Hydrochloride inhibits the reaction [Rotenone results in increased expression of BAX protein]] (PMID 35104487)
- GHRL protein inhibits the reaction [Rotenone results in increased expression of BAX protein] (PMID 29174113)
- GHSR protein affects the reaction [GHRL protein inhibits the reaction [Rotenone results in increased expression of BAX protein]] (PMID 29174113)
- N-(1,3-benzodioxol-5-ylmethyl)-2,6-dichlorobenzamide inhibits the reaction [Rotenone results in increased expression of BAX protein] (PMID 25263579)
- Ursodeoxycholic Acid inhibits the reaction [Rotenone results in increased expression of BAX mRNA] (PMID 25502462)
- Venlafaxine Hydrochloride inhibits the reaction [Rotenone results in increased expression of BAX protein] (PMID 35104487)
- [3-bromo-2-oxopropionic acid co-treated with Rotenone] results in decreased expression of BCL2 protein (PMID 31585160)
- Antiparkinson Agents inhibits the reaction [Rotenone results in decreased expression of BCL2 mRNA] (PMID 21807080)
- baicalin inhibits the reaction [Rotenone affects the expression of BCL2 protein] (PMID 25423838)
- Bibenzyls inhibits the reaction [Rotenone results in decreased expression of BCL2 protein] (PMID 27180985)
- Chloroquine inhibits the reaction [Venlafaxine Hydrochloride inhibits the reaction [Rotenone results in decreased expression of BCL2 protein]] (PMID 35104487)
- GHRL protein inhibits the reaction [Rotenone results in decreased expression of BCL2 protein] (PMID 29174113)
- GHSR protein affects the reaction [GHRL protein inhibits the reaction [Rotenone results in decreased expression of BCL2 protein]] (PMID 29174113)
- [Particulate Matter co-treated with Rotenone] results in decreased expression of BCL2 protein (PMID 33823232)
- protocatechuic acid inhibits the reaction [Rotenone results in decreased expression of BCL2 protein] (PMID 18082360)
- Rotenone promotes the reaction [3-bromo-2-oxopropionic acid results in decreased expression of BCL2 protein] (PMID 31585160)
- saxagliptin inhibits the reaction [Rotenone results in decreased expression of BCL2 protein] (PMID 25446674)
- Sirolimus inhibits the reaction [[Particulate Matter co-treated with Rotenone] results in decreased expression of BCL2 protein] (PMID 33823232)
- Sirolimus inhibits the reaction [Rotenone results in decreased expression of BCL2 protein] (PMID 33823232)
- troxerutin inhibits the reaction [Rotenone results in decreased expression of BCL2 protein] (PMID 32115830)
- Ursodeoxycholic Acid inhibits the reaction [Rotenone results in decreased expression of BCL2 mRNA] (PMID 25502462)
- Venlafaxine Hydrochloride inhibits the reaction [Rotenone results in decreased expression of BCL2 protein] (PMID 35104487)
- Apigenin inhibits the reaction [Rotenone results in decreased expression of BDNF mRNA] (PMID 28389404)
- asiaticoside inhibits the reaction [Rotenone results in decreased expression of BDNF mRNA] (PMID 28238857)
- echinacoside inhibits the reaction [Rotenone results in decreased expression of BDNF protein] (PMID 23189969)
- Haloperidol inhibits the reaction [Rotenone results in decreased expression of BDNF mRNA] (PMID 17442543)
- Risperidone inhibits the reaction [Rotenone results in decreased expression of BDNF mRNA] (PMID 17442543)
- Roflumilast inhibits the reaction [Rotenone results in decreased expression of BDNF protein] (PMID 36706892)
- saxagliptin inhibits the reaction [Rotenone results in decreased expression of BDNF protein] (PMID 25446674)
- staurosporine aglycone inhibits the reaction [echinacoside inhibits the reaction [Rotenone results in decreased expression of BDNF protein]] (PMID 23189969)
- Chloroquine inhibits the reaction [Venlafaxine Hydrochloride inhibits the reaction [Rotenone results in decreased expression of BECN1 protein]] (PMID 35104487)
- empagliflozin inhibits the reaction [Rotenone results in decreased expression of BECN1 protein] (PMID 35654124)
- GAPDH mutant form promotes the reaction [Rotenone results in increased expression of BECN1 protein] (PMID 25725130)
- [Particulate Matter co-treated with Rotenone] results in decreased expression of BECN1 protein (PMID 33823232)
- Quercetin inhibits the reaction [Rotenone results in decreased expression of BECN1 protein] (PMID 27252111)
- repaglinide inhibits the reaction [Rotenone results in decreased expression of BECN1 protein] (PMID 36538285)
- Sirolimus inhibits the reaction [[Particulate Matter co-treated with Rotenone] results in decreased expression of BECN1 protein] (PMID 33823232)
- Venlafaxine Hydrochloride inhibits the reaction [Rotenone results in decreased expression of BECN1 protein] (PMID 35104487)
- [lipopolysaccharide, Escherichia coli O111 B4 co-treated with Rotenone] results in decreased expression of BMAL1 mRNA (PMID 30328585)
- [lipopolysaccharide, Escherichia coli O111 B4 co-treated with Rotenone] results in decreased expression of BMAL1 protein (PMID 30328585)
- Melatonin affects the reaction [Rotenone affects the expression of BMAL1 mRNA] (PMID 25430725)
- [3-bromo-2-oxopropionic acid co-treated with Rotenone] results in increased expression of CACNA1C mRNA (PMID 31585160)
- 3-(2,4-dichloro-5-methoxyphenyl)-2-sulfanyl-4(3H)-quinazolinone inhibits the reaction [Rotenone results in increased cleavage of CASP1 protein] (PMID 32088201)
- 7-methyl-5-(1-((3-(trifluoromethyl)phenyl)acetyl)-2,3-dihydro-1H-indol-5-yl)-7H-pyrrolo(2,3-d)pyrimidin-4-amine inhibits the reaction [Rotenone results in increased expression of CASP12 protein modified form] (PMID 33137417)
- salubrinal inhibits the reaction [Rotenone results in increased cleavage of CASP12 protein] (PMID 26446018)
- 1-(1-acetyl-piperidine-4-yl)-3-adamantan-1-yl-urea inhibits the reaction [Rotenone results in increased cleavage of CASP3 protein] (PMID 30472438)
- [3-bromo-2-oxopropionic acid co-treated with Rotenone] results in increased expression of CASP3 protein (PMID 31585160)
- baicalin inhibits the reaction [Rotenone affects the expression of CASP3 protein] (PMID 25423838)
- Bibenzyls inhibits the reaction [Rotenone results in increased cleavage of CASP3 protein] (PMID 27180985)
- carbidopa, levodopa drug combination inhibits the reaction [Rotenone results in increased activity of CASP3 protein] (PMID 34042043)
- CAT protein inhibits the reaction [[Rotenone results in increased abundance of Hydrogen Peroxide] which results in increased cleavage of and results in increased activity of CASP3 protein] (PMID 25304210)
- Chloroquine inhibits the reaction [Venlafaxine Hydrochloride inhibits the reaction [Rotenone results in increased expression of CASP3 protein]] (PMID 35104487)
- Curcumin analog inhibits the reaction [Rotenone results in increased expression of CASP3 protein modified form] (PMID 27535828)
- Curcumin inhibits the reaction [Rotenone results in increased activity of CASP3 protein] (PMID 34042043)
- FBXO22 protein inhibits the reaction [Rotenone results in increased cleavage of CASP3 protein] (PMID 34182063)
- GAPDH mutant form inhibits the reaction [Rotenone results in increased expression of and results in increased activity of CASP3 protein] (PMID 25725130)
- GHRL protein inhibits the reaction [Rotenone results in increased cleavage of CASP3 protein] (PMID 29174113)
- GHSR protein affects the reaction [GHRL protein inhibits the reaction [Rotenone results in increased cleavage of CASP3 protein]] (PMID 29174113)
- Lithium Chloride inhibits the reaction [Rotenone results in increased activity of CASP3 protein] (PMID 27045591)
- montelukast inhibits the reaction [Rotenone results in increased activity of CASP3 protein] (PMID 30222980)
- N-(1,3-benzodioxol-5-ylmethyl)-2,6-dichlorobenzamide inhibits the reaction [Rotenone results in increased activity of CASP3 protein] (PMID 25263579)
- [Particulate Matter co-treated with Rotenone] results in increased cleavage of CASP3 protein (PMID 33823232)
- PQQ Cofactor inhibits the reaction [Rotenone results in increased activity of CASP3 protein] (PMID 27108097)
- protocatechuic acid inhibits the reaction [Rotenone results in increased activity of CASP3 protein] (PMID 18082360)
- repaglinide inhibits the reaction [Rotenone results in increased activity of CASP3 protein] (PMID 36538285)
- Resveratrol inhibits the reaction [Rotenone results in increased activity of CASP3 protein] (PMID 27016191)
- Roflumilast inhibits the reaction [Rotenone results in increased expression of CASP3 protein] (PMID 37105514)
- Rotenone inhibits the reaction [chelerythrine results in increased activity of CASP3 protein] (PMID 21664962)
- Rotenone inhibits the reaction [TGFB1 protein results in increased activity of CASP3 protein] (PMID 14732287)
- [Rotenone results in increased abundance of Hydrogen Peroxide] which results in increased cleavage of and results in increased activity of CASP3 protein (PMID 25304210)
- Rotenone results in increased expression of and results in increased activity of CASP3 protein (PMID 25725130)
- salubrinal inhibits the reaction [Rotenone results in increased expression of CASP3 mRNA] (PMID 26446018)
- saxagliptin inhibits the reaction [Rotenone results in increased expression of CASP3 protein] (PMID 25446674)
- SB 216763 inhibits the reaction [Rotenone results in increased activity of CASP3 protein] (PMID 27045591)
- Sirolimus inhibits the reaction [[Particulate Matter co-treated with Rotenone] results in increased cleavage of CASP3 protein] (PMID 33823232)
- Ursodeoxycholic Acid inhibits the reaction [Rotenone results in increased expression of CASP3 protein] (PMID 25502462)
- Venlafaxine Hydrochloride inhibits the reaction [Rotenone results in increased expression of CASP3 protein] (PMID 35104487)
- ZM 241385 inhibits the reaction [Rotenone results in increased activity of CASP3 protein] (PMID 34042043)
- Ursodeoxycholic Acid inhibits the reaction [Rotenone results in increased expression of CASP8 protein] (PMID 25502462)
- [3-bromo-2-oxopropionic acid co-treated with Rotenone] results in increased expression of CASP9 protein (PMID 31585160)
- GHRL protein inhibits the reaction [Rotenone results in increased cleavage of CASP9 protein] (PMID 29174113)
- GHSR protein affects the reaction [GHRL protein inhibits the reaction [Rotenone results in increased cleavage of CASP9 protein]] (PMID 29174113)
- N-(1,3-benzodioxol-5-ylmethyl)-2,6-dichlorobenzamide inhibits the reaction [Rotenone results in increased activity of CASP9 protein] (PMID 25263579)
- Rotenone inhibits the reaction [chelerythrine results in increased activity of CASP9 protein] (PMID 21664962)
- Ursodeoxycholic Acid inhibits the reaction [Rotenone results in increased expression of CASP9 mRNA] (PMID 25502462)
- Ursodeoxycholic Acid inhibits the reaction [Rotenone results in increased expression of CASP9 protein] (PMID 25502462)
- 1-(1-acetyl-piperidine-4-yl)-3-adamantan-1-yl-urea inhibits the reaction [Rotenone results in decreased activity of CAT protein] (PMID 30472438)
- 1-(1-acetyl-piperidine-4-yl)-3-adamantan-1-yl-urea inhibits the reaction [Rotenone results in decreased expression of CAT mRNA] (PMID 30472438)
- Apigenin inhibits the reaction [Rotenone results in decreased activity of CAT protein] (PMID 28389404)
- asiaticoside inhibits the reaction [Rotenone results in decreased activity of CAT protein] (PMID 28238857)
- caryophyllene inhibits the reaction [Rotenone results in decreased activity of CAT protein] (PMID 27316720)
- Catechin inhibits the reaction [Rotenone results in decreased activity of CAT protein] (PMID 35337893)
- CAT protein inhibits the reaction [[Rotenone results in increased abundance of Hydrogen Peroxide] inhibits the reaction [MTOR protein results in increased phosphorylation of EIF4EBP1 protein]] (PMID 25304210)
- CAT protein inhibits the reaction [[Rotenone results in increased abundance of Hydrogen Peroxide] inhibits the reaction [MTOR protein results in increased phosphorylation of RPS6KB1 protein]] (PMID 25304210)
- CAT protein inhibits the reaction [[Rotenone results in increased abundance of Hydrogen Peroxide] which results in increased cleavage of PARP1 protein] (PMID 25304210)
- [Docosahexaenoic Acids co-treated with Rotenone] results in increased expression of CAT mRNA (PMID 33279658)
- empagliflozin inhibits the reaction [Rotenone results in decreased activity of CAT protein] (PMID 35654124)
- Plant Extracts inhibits the reaction [Rotenone results in increased expression of CAT mRNA] (PMID 17070561, 17079513)
- PQQ Cofactor inhibits the reaction [Rotenone results in decreased activity of CAT protein] (PMID 25843018)
- Quercetin analog inhibits the reaction [Rotenone results in increased expression of CAT mRNA] (PMID 17079513)
- Quercetin inhibits the reaction [Rotenone results in decreased activity of CAT protein] (PMID 35337893)
- Quercetin inhibits the reaction [Rotenone results in increased expression of CAT mRNA] (PMID 17070561)
- repaglinide inhibits the reaction [Rotenone results in decreased activity of CAT protein] (PMID 36538285)
- Roflumilast inhibits the reaction [Rotenone results in decreased activity of CAT protein] (PMID 36706892)
- Selegiline promotes the reaction [Rotenone results in increased activity of CAT protein] (PMID 16490285)
- taxifolin inhibits the reaction [Rotenone results in decreased activity of CAT protein] (PMID 35187747)
- vinpocetine inhibits the reaction [Rotenone results in decreased activity of CAT protein] (PMID 36965781)
- [Rotenone co-treated with Polylactic Acid-Polyglycolic Acid Copolymer] results in decreased expression of CAV2 mRNA (PMID 23816754)
- N-(1-methylethyl)-1,1,2-trimethylpropylamine inhibits the reaction [Rotenone results in increased expression of CD68 protein] (PMID 17356569)
- 1-((5-chloro-1H-indol-2-yl)carbonyl)-4-methylpiperazine inhibits the reaction [Rotenone results in increased expression of CD86 mRNA] (PMID 30408497)
- troxerutin inhibits the reaction [Rotenone results in increased expression of CEBPB mRNA] (PMID 32115830)
- [lipopolysaccharide, Escherichia coli O111 B4 co-treated with Rotenone] results in decreased expression of CLOCK mRNA (PMID 30328585)
- [lipopolysaccharide, Escherichia coli O111 B4 co-treated with Rotenone] results in decreased expression of CLOCK protein (PMID 30328585)
- [Rotenone co-treated with Polylactic Acid-Polyglycolic Acid Copolymer] results in decreased expression of CNTN1 mRNA (PMID 23816754)
- [Rotenone co-treated with Polylactic Acid-Polyglycolic Acid Copolymer] results in decreased expression of CNTN2 mRNA (PMID 23816754)
- Roflumilast inhibits the reaction [Rotenone results in decreased phosphorylation of CREB1 protein] (PMID 36706892)
- Melatonin affects the reaction [Rotenone affects the expression of CRY1 mRNA] (PMID 25430725)
- Melatonin affects the reaction [Rotenone affects the expression of CRY2 mRNA] (PMID 25430725)
- Lithium Chloride inhibits the reaction [Rotenone results in decreased expression of and results in decreased phosphorylation of CTNNB1 protein] (PMID 27045591)
- Rotenone results in decreased expression of and results in decreased phosphorylation of CTNNB1 protein (PMID 27045591)
- Rotenone inhibits the reaction [Quartz results in increased expression of CXCL2 mRNA] (PMID 11764986)
- Resveratrol inhibits the reaction [Rotenone results in increased expression of CYBB protein] (PMID 23593274)
- saxagliptin inhibits the reaction [Rotenone results in increased expression of CYCS protein] (PMID 25446674)
- montelukast inhibits the reaction [Rotenone results in increased expression of CYSLTR1 mRNA] (PMID 30222980)
- [lipopolysaccharide, Escherichia coli O111 B4 co-treated with Rotenone] results in decreased expression of DBP mRNA (PMID 30328585)
- [lipopolysaccharide, Escherichia coli O111 B4 co-treated with Rotenone] results in decreased expression of DBP protein (PMID 30328585)
- 7-methyl-5-(1-((3-(trifluoromethyl)phenyl)acetyl)-2,3-dihydro-1H-indol-5-yl)-7H-pyrrolo(2,3-d)pyrimidin-4-amine inhibits the reaction [Rotenone results in increased expression of DDIT3 protein] (PMID 33137417)
- dorsomorphin promotes the reaction [Rotenone results in increased expression of DDIT3 protein] (PMID 33137417)
- empagliflozin inhibits the reaction [Rotenone results in increased expression of DDIT3 mRNA] (PMID 35654124)
- Quercetin inhibits the reaction [Rotenone results in increased expression of DDIT3 protein] (PMID 27252111)
- repaglinide inhibits the reaction [Rotenone results in increased expression of DDIT3 mRNA] (PMID 36538285)
- Resveratrol inhibits the reaction [Rotenone results in increased expression of DDIT3 mRNA] (PMID 27016191)
- Roflumilast inhibits the reaction [Rotenone results in increased expression of DDIT3 protein] (PMID 37105514)
- salubrinal inhibits the reaction [Rotenone results in increased expression of DDIT3 protein] (PMID 26446018)
- [Rotenone co-treated with Polylactic Acid-Polyglycolic Acid Copolymer] results in decreased activity of DLD protein (PMID 23816754)
- 3-(2,4-dichloro-5-methoxyphenyl)-2-sulfanyl-4(3H)-quinazolinone inhibits the reaction [Rotenone affects the localization of DNM1L protein] (PMID 32088201)
- PQQ Cofactor inhibits the reaction [Rotenone results in decreased expression of DNM1L mRNA] (PMID 30240821)
- Resveratrol inhibits the reaction [Rotenone results in decreased expression of DNM1L mRNA] (PMID 26770656)
- Resveratrol inhibits the reaction [Rotenone results in decreased expression of DNM1L protein] (PMID 26770656)
- thymoquinone inhibits the reaction [Rotenone results in increased expression of DNM1L protein] (PMID 28526446)
- saxagliptin inhibits the reaction [Rotenone results in increased expression of DPP4 protein] (PMID 25446674)
- Norepinephrine inhibits the reaction [Rotenone results in decreased expression of DRD1 mRNA] (PMID 20887679)
- Norepinephrine inhibits the reaction [Rotenone results in decreased expression of DRD1 protein] (PMID 20887679)
- Serotonin inhibits the reaction [Rotenone results in decreased expression of DRD1 mRNA] (PMID 20887679)
- Serotonin inhibits the reaction [Rotenone results in decreased expression of DRD1 protein] (PMID 20887679)
- Apigenin inhibits the reaction [Rotenone results in decreased expression of DRD2 protein] (PMID 28389404)
- Melatonin inhibits the reaction [Rotenone results in increased expression of DRD2 protein] (PMID 18289173)
- Norepinephrine inhibits the reaction [Rotenone results in increased expression of DRD2 mRNA] (PMID 20887679)
- Norepinephrine inhibits the reaction [Rotenone results in increased expression of DRD2 protein] (PMID 20887679)
- Serotonin inhibits the reaction [Rotenone results in increased expression of DRD2 mRNA] (PMID 20887679)
- Serotonin inhibits the reaction [Rotenone results in increased expression of DRD2 protein] (PMID 20887679)
- Rotenone results in increased expression of and results in increased secretion of EDN1 protein (PMID 11707688)
- 7-methyl-5-(1-((3-(trifluoromethyl)phenyl)acetyl)-2,3-dihydro-1H-indol-5-yl)-7H-pyrrolo(2,3-d)pyrimidin-4-amine inhibits the reaction [Rotenone results in increased phosphorylation of EIF2AK3 protein] (PMID 33137417)
- dorsomorphin promotes the reaction [Rotenone results in increased phosphorylation of EIF2AK3 protein] (PMID 33137417)
- empagliflozin inhibits the reaction [Rotenone results in increased phosphorylation of EIF2AK3 protein] (PMID 35654124)
- Rotenone results in increased phosphorylation of and results in increased activity of EIF2AK3 protein (PMID 12486162)
- 7-methyl-5-(1-((3-(trifluoromethyl)phenyl)acetyl)-2,3-dihydro-1H-indol-5-yl)-7H-pyrrolo(2,3-d)pyrimidin-4-amine inhibits the reaction [Rotenone results in increased phosphorylation of EIF2S1 protein] (PMID 33137417)
- dorsomorphin promotes the reaction [Rotenone results in increased phosphorylation of EIF2S1 protein] (PMID 33137417)
- salubrinal inhibits the reaction [Rotenone results in decreased phosphorylation of EIF2S1 protein] (PMID 26446018)
- [Rotenone results in increased abundance of Hydrogen Peroxide] inhibits the reaction [MTOR protein results in increased phosphorylation of EIF4EBP1 protein] (PMID 25304210)
- empagliflozin inhibits the reaction [Rotenone results in decreased expression of ELF2 mRNA] (PMID 35654124)
- Rotenone inhibits the reaction [Oxygen deficiency results in increased expression of EPAS1 protein] (PMID 18353899)
- Rotenone results in increased phosphorylation of and results in increased activity of ERN1 protein (PMID 12486162)
- [EXOG protein co-treated with Rotenone] results in decreased expression of PPARGC1A mRNA (PMID 33515431)
- [EXOG protein co-treated with Rotenone] results in decreased expression of PPARGC1A protein (PMID 33515431)
- [EXOG protein co-treated with Rotenone] results in decreased expression of SSBP1 protein (PMID 33515431)
- EXOG protein inhibits the reaction [Rotenone results in decreased expression of HSF1 protein] (PMID 33515431)
- EXOG protein inhibits the reaction [Rotenone results in decreased expression of TFAM mRNA] (PMID 33515431)
- EXOG protein inhibits the reaction [Rotenone results in decreased expression of TFAM protein] (PMID 33515431)
- EXOG protein inhibits the reaction [Rotenone results in decreased expression of TH protein] (PMID 33515431)
- Rotenone affects the expression of and affects the localization of EXOG protein (PMID 33515431)
- ZLN005 affects the reaction [Rotenone affects the expression of EXOG protein] (PMID 33515431)
- FBXO22 protein inhibits the reaction [Rotenone results in decreased expression of TH protein] (PMID 34182063)
- FBXO22 protein inhibits the reaction [Rotenone results in decreased phosphorylation of MTOR protein] (PMID 34182063)
- FBXO22 protein inhibits the reaction [Rotenone results in increased expression of PHLPP1 protein] (PMID 34182063)
- Resveratrol inhibits the reaction [Rotenone results in decreased expression of FIS1 mRNA] (PMID 26770656)
- Resveratrol inhibits the reaction [Rotenone results in decreased expression of FIS1 protein] (PMID 26770656)
- Risperidone promotes the reaction [Rotenone results in increased expression of FOS mRNA] (PMID 17442543)
- GAPDH mutant form inhibits the reaction [Rotenone results in increased expression of TP53 protein] (PMID 25725130)
- GAPDH mutant form promotes the reaction [Rotenone results in decreased expression of SQSTM1 protein] (PMID 25725130)
- Rotenone promotes the reaction [GAPDH protein binds to GAPDH protein] (PMID 19445904)
- Rotenone results in increased expression of and affects the localization of GAPDH protein (PMID 21736921)
- PQQ Cofactor inhibits the reaction [Rotenone results in decreased expression of GCLC mRNA] (PMID 26276080)
- Apigenin inhibits the reaction [Rotenone results in decreased expression of GDNF mRNA] (PMID 28389404)
- Dabigatran inhibits the reaction [Rotenone results in decreased expression of GDNF mRNA] (PMID 28585189)
- caryophyllene inhibits the reaction [Rotenone results in increased expression of GFAP protein] (PMID 27316720)
- repaglinide inhibits the reaction [Rotenone results in increased expression of GFAP protein] (PMID 36538285)
- GHRL protein inhibits the reaction [Rotenone results in decreased phosphorylation of MTOR protein] (PMID 29174113)
- GHSR protein affects the reaction [GHRL protein inhibits the reaction [Rotenone results in decreased phosphorylation of MTOR protein]] (PMID 29174113)
- [3-bromo-2-oxopropionic acid co-treated with Rotenone] results in decreased expression of GJA1 mRNA (PMID 31585160)
- [3-bromo-2-oxopropionic acid co-treated with Rotenone] results in decreased expression of GJA1 protein (PMID 31585160)
- gastrodin inhibits the reaction [Rotenone results in increased expression of GJA1 mRNA] (PMID 23783886)
- gastrodin inhibits the reaction [Rotenone results in increased expression of GJA1 protein] (PMID 23783886)
- gastrodin inhibits the reaction [Rotenone results in increased phosphorylation of GJA1 protein] (PMID 23783886)
- Rotenone inhibits the reaction [Oxygen deficiency results in increased expression of GJA1 mRNA] (PMID 12958040)
- Rotenone inhibits the reaction [Oxygen deficiency results in increased expression of GJA1 protein] (PMID 12958040)
- taxifolin inhibits the reaction [Rotenone results in decreased activity of GLUL protein] (PMID 35187747)
- Catechin inhibits the reaction [Rotenone results in decreased activity of GPX1 protein] (PMID 35337893)
- Plant Extracts inhibits the reaction [Rotenone results in increased activity of GPX1 protein] (PMID 17079513)
- Plant Extracts inhibits the reaction [Rotenone results in increased expression of GPX1 mRNA] (PMID 17070561, 17079513)
- Quercetin analog inhibits the reaction [Rotenone results in increased expression of GPX1 mRNA] (PMID 17079513)
- Quercetin inhibits the reaction [Rotenone results in decreased activity of GPX1 protein] (PMID 35337893)
- Quercetin inhibits the reaction [Rotenone results in increased expression of GPX1 mRNA] (PMID 17070561)
- GPX4 protein inhibits the reaction [Rotenone results in increased expression of MT1 mRNA] (PMID 19818760)
- GPX4 protein inhibits the reaction [Rotenone results in increased expression of MT2 mRNA] (PMID 19818760)
- GPX4 protein results in decreased susceptibility to Rotenone (PMID 19818760)
- GRM4 protein results in decreased susceptibility to Rotenone (PMID 16624952)
- GRM6 protein results in decreased susceptibility to Rotenone (PMID 16624952)
- GRM7 protein results in decreased susceptibility to Rotenone (PMID 16624952)
- GRM8 protein results in decreased susceptibility to Rotenone (PMID 16624952)
- 1,2-bis(2-aminophenoxy)ethane-N,N,N',N'-tetraacetic acid inhibits the reaction [Rotenone results in decreased phosphorylation of GSK3B protein] (PMID 25433145)
- 1,3-dihydro-1-(1-((4-(6-phenyl-1H-imidazo(4,5-g)quinoxalin-7-yl)phenyl)methyl)-4-piperidinyl)-2H-benzimidazol-2-one inhibits the reaction [Bibenzyls inhibits the reaction [Rotenone results in decreased phosphorylation of GSK3B protein]] (PMID 28245986)
- Bibenzyls inhibits the reaction [Rotenone results in decreased phosphorylation of GSK3B protein] (PMID 28245986)
- PARK7 protein affects the reaction [Bibenzyls inhibits the reaction [Rotenone results in decreased phosphorylation of GSK3B protein]] (PMID 28245986)
- 1-(1-acetyl-piperidine-4-yl)-3-adamantan-1-yl-urea inhibits the reaction [Rotenone results in decreased activity of GSR protein] (PMID 30472438)
- Apigenin inhibits the reaction [Rotenone results in decreased activity of GSR protein] (PMID 28389404)
- salubrinal inhibits the reaction [Rotenone results in decreased activity of GSR protein] (PMID 26446018)
- Chloroquine inhibits the reaction [Venlafaxine Hydrochloride inhibits the reaction [Rotenone results in increased expression of HDAC6 protein]] (PMID 35104487)
- Venlafaxine Hydrochloride inhibits the reaction [Rotenone results in decreased expression of HDAC6 protein] (PMID 35104487)
- Venlafaxine Hydrochloride inhibits the reaction [Rotenone results in increased expression of HDAC6 protein] (PMID 35104487)
- Rotenone inhibits the reaction [Oxygen deficiency results in increased expression of and results in increased activity of HIF1A protein] (PMID 10961998)
- Succinic Acid inhibits the reaction [Rotenone affects the expression of HIF1A protein] (PMID 16034640)
- Rotenone inhibits the reaction [Fructose results in increased expression of HMGCR mRNA] (PMID 21212096)
- [Bibenzyls co-treated with Rotenone] results in increased expression of HMOX1 mRNA (PMID 27180985)
- [Bibenzyls co-treated with Rotenone] results in increased expression of HMOX1 protein (PMID 27180985)
- PQQ Cofactor inhibits the reaction [Rotenone results in decreased expression of HMOX1 mRNA] (PMID 26276080)
- Roflumilast inhibits the reaction [Rotenone results in decreased expression of HMOX1 protein] (PMID 37105514)
